Dimethylallyl diphosphate biosynthesis in Sulfurovum sp. (strain NBC37-1)

Class: Isoprenoid biosynthesis

Sub-pathway: dimethylallyl diphosphate from (2E)-4-hydroxy-3-methylbutenyl diphosphate
Step 1 of 1: 4-hydroxy-3-methylbut-2-enyl diphosphate reductase, gene ispH (SUN_0548), UniProt A6Q7P9, EC 1.17.7.4
  isopentenyl diphosphate + 2 oxidized [2Fe-2S]-[ferredoxin] + H2O = (2E)-4-hydroxy-3-methylbut-2-enyl diphosphate + 2 reduced [2Fe-2S]-[ferredoxin] + 2 H(+) [RHEA:24488]
  dimethylallyl diphosphate + 2 oxidized [2Fe-2S]-[ferredoxin] + H2O = (2E)-4-hydroxy-3-methylbut-2-enyl diphosphate + 2 reduced [2Fe-2S]-[ferredoxin] + 2 H(+) [RHEA:24825]
  Cofactors: [4Fe-4S] cluster
  Evidence for the pathway: by sequence model
